MNXR160867: Phospholipase A2 (20:5(5Z,8Z,11Z,14Z,17Z)/14:0) (phosphatidylcholine)

Reaction: 1-20:5(5Z,8Z,11Z,14Z,17Z)-2-lysophosphatidylcholine + tetradecanoate = Phosphatidylcholine(20:5(5Z,8Z,11Z,14Z,17Z)/14:0) + H2O
Not balanced or not checked.
Compounds:
- 1-20:5(5Z,8Z,11Z,14Z,17Z)-2-lysophosphatidylcholine (MNXM1091654; biggM:1agpc205)
- tetradecanoate (MNXM314; chebi:30807), C14H27O2, charge -1, SMILES CCCCCCCCCCCCCC(=O)[O-]
- Phosphatidylcholine(20:5(5Z,8Z,11Z,14Z,17Z)/14:0) (MNXM1093793; biggM:pc205n3140)
- H2O (WATER; mnx:WATER), H2O, charge 0, SMILES [H]O[H]

The same reaction in each source database:
- BiGG PLA2PC_EPA_MYRS_c (Phospholipase A2 (20:5(5Z,8Z,11Z,14Z,17Z)/14:0) (phosphatidylcholine)): H+ + Tetradecanoate (n-C14:0) + 1-20:5(5Z,8Z,11Z,14Z,17Z)-2-lysophosphatidylcholine = H2O H2O + Phosphatidylcholine(20:5(5Z,8Z,11Z,14Z,17Z)/14:0)
